Reaction: Hexsanoyl-CoA + FAD + CoA + NAD(+) = Tetsanoyl-CoA + NADH + acetyl-CoA + FADH2
Not balanced or not checked.

The same reaction in each source database:
- BiGG: Acetyl-CoA + Flavin adenine dinucleotide reduced + Nicotinamide adenine dinucleotide - reduced + Tetsanoyl-CoA = Coenzyme A + Flavin adenine dinucleotide oxidized + Nicotinamide adenine dinucleotide + Hexsanoyl-CoA

Names: FAD 2

Source identifiers: BiGG FAD_2
MetaNetX MNXR157295
